Pathway: glycolysis
Organism: Acidobacterium capsulatum (strain ATCC 51196 / DSM 11244 / BCRC 80197 / JCM 7670 / NBRC 15755 / NCIMB 13165 / 161)

Class: Carbohydrate degradation

Sub-pathway: pyruvate from D-glyceraldehyde 3-phosphate
Step 2 of 5: Phosphoglycerate kinase, gene pgk (ACP_0631), UniProt C1F1M9, EC 2.7.2.3
  (2R)-3-phosphoglycerate + ATP = (2R)-3-phospho-glyceroyl phosphate + ADP [RHEA:14801]
  Location: Cytoplasm
  Evidence for the pathway: by sequence model
Step 4 of 5: Enolase, gene eno (ACP_0300), UniProt C1F9E6, EC 4.2.1.11
  (2R)-2-phosphoglycerate = phosphoenolpyruvate + H2O [RHEA:10164]
  Cofactors: Mg(2+)
  Location: Cytoplasm. Secreted. Cell surface
  Evidence for the pathway: by sequence model
